Wipi1, WD repeat domain, phosphoinositide interacting 1 (Mus musculus)

Lipid-related gene in the LIPID MAPS Proteome Database (LMP003037). Gene ID 52639. UniProt Q8R3E3.

Synonyms: 4930533H01Rik; AW411817; D11Ertd498e
Alternate names: WD repeat domain phosphoinositide-interacting protein 1; WIPI-1; WIPI 49 kDa; WD40 repeat protein Interacting with phosphoInositides of 49kDa; WD40 repeat protein interacting with phosphoinositides of 49 kDa
Map Location: 11 E1 11 72.18 cM
Function: Plays an important role in autophagy and in particular starvation- and calcium-mediated autophagy, as well as in mitophagy. Functions upstream of the ATG12-ATG5-ATG16L1 complex and LC3, and downstream of the ULK1 and PI3-kinase complexes. Involved in xenophagy of Staphylococcus aureus. Invading S.aureus cells become entrapped in autophagosome-like WIPI1 positive vesicles targeted for lysosomal degradation. Plays also a distinct role in controlling the transcription of melanogenic enzymes and melanosome maturation, a process that is distinct from starvation- induced autophagy. May also regulate the trafficking of proteins involved in the mannose-6-phosphate receptor (MPR) recycling pathway. {ECO:0000269 PubMed:22275429}.
Similarity: Belongs to the WD repeat SVP1 family. {ECO:0000305}.
Similarity: Contains 3 WD repeats. {ECO:0000305}.
Subcellular Location: Golgi apparatus, trans-Golgi network {ECO:0000250}. Endosome {ECO:0000250}. Cytoplasmic vesicle, clathrin-coated vesicle {ECO:0000250}. Preautophagosomal structure membrane {ECO:0000269 PubMed:21896713}; Peripheral membrane protein {ECO:0000269 PubMed:21896713}. Cytoplasm, cytoskeleton {ECO:0000250}. Note=Trans elements of the Golgi and peripheral endosomes. Dynamically cycles through these compartments and is susceptible to conditions that modulate membrane flux. Enriched in clathrin-coated vesicles. Upon starvation-induced autophagy, accumulates at subcellular structures in the cytoplasm: enlarged vesicular and lasso-like structures, and large cup-shaped structures predominantly around the nucleus. Recruitment to autophagic membranes is controlled by MTMR14. Labile microtubules specifically recruit markers of autophagosome formation like WIPI1, whereas mature autophagosomes may bind to stable microtubules (By similarity). {ECO:0000250}.
Subunit: Interacts with androgen receptor (AR) and the estrogen receptors ESR1 and ESR2. Binds PtdIns3P and to a lesser extent, PtdIns3,5P2 and PtdIns5P in vitro. Interaction with PtdIns3P is required for recruitment to membranes. {ECO:0000250}.
Reactome pathways: IRE1alpha activates chaperones; Metabolism of proteins; Unfolded Protein Response (UPR); XBP1(S) activates chaperone genes
GO function: phosphatidylinositol-3,5-bisphosphate binding (IEA); phosphatidylinositol-3-phosphate binding (IEA)
GO process: autophagy (IEA); vesicle targeting, trans-Golgi to endosome (IEA)
GO component: autophagic vacuole membrane (IEA); cytoplasmic vesicle (IEA); cytoskeleton (IEA); endosome membrane (IEA); pre-autophagosomal structure membrane (IEA); trans-Golgi network (IEA)
Domains: WD40-repeat-containing domain; WD40/YVTN repeat-like-containing domain; WD40_repeat